Pathway: protoporphyrin-IX biosynthesis
Organism: Francisella philomiragia subsp. philomiragia (strain ATCC 25017 / CCUG 19701 / FSC 153 / O#319-036)

Class: Porphyrin-containing compound metabolism

Sub-pathway: 5-aminolevulinate from L-glutamyl-tRNA(Glu)
Step 1 of 2: Glutamyl-tRNA reductase, gene hemA (Fphi_1071), UniProt B0TX36, EC 1.2.1.70
  (S)-4-amino-5-oxopentanoate + tRNA(Glu) + NADP(+) = L-glutamyl-tRNA(Glu) + NADPH + H(+) [RHEA:12344]
  Function: Catalyzes the NADPH-dependent reduction of glutamyl-tRNA(Glu) to glutamate 1-semialdehyde (GSA).
  Evidence for the pathway: by sequence model
Step 2 of 2: Glutamate-1-semialdehyde 2,1-aminomutase, gene hemL (Fphi_1812), UniProt B0U0T6, EC 5.4.3.8
  (S)-4-amino-5-oxopentanoate = 5-aminolevulinate [RHEA:14265]
  Cofactors: pyridoxal 5'-phosphate
  Location: Cytoplasm
  Evidence for the pathway: by sequence model

Sub-pathway: coproporphyrinogen-III from 5-aminolevulinate
Step 2 of 4: Porphobilinogen deaminase, gene hemC (Fphi_0691), UniProt B0TW04, EC 2.5.1.61
  4 porphobilinogen + H2O = hydroxymethylbilane + 4 NH4(+) [RHEA:13185]
  Cofactors: dipyrromethane
  Evidence for the pathway: by sequence model
Step 4 of 4: Uroporphyrinogen decarboxylase, gene hemE (Fphi_0945), UniProt B0TWR0, EC 4.1.1.37
  uroporphyrinogen III + 4 H(+) = coproporphyrinogen III + 4 CO2 [RHEA:19865]
  Location: Cytoplasm
  Evidence for the pathway: by sequence model

Sub-pathway: protoporphyrinogen-IX from coproporphyrinogen-III (O2 route)
Step 1 of 1: Oxygen-dependent coproporphyrinogen-III oxidase, gene hemF (Fphi_1842), UniProt B0U151, EC 1.3.3.3
  coproporphyrinogen III + O2 + 2 H(+) = protoporphyrinogen IX + 2 CO2 + 2 H2O [RHEA:18257]
  Cofactors: a divalent metal cation
  Location: Cytoplasm
  Function: Involved in the heme biosynthesis. Catalyzes the aerobic oxidative decarboxylation of propionate groups of rings A and B of coproporphyrinogen-III to yield the vinyl groups in protoporphyrinogen-IX.
  Evidence for the pathway: by sequence model
